Deposition of energy leading to occurrence of bone loss (part 1 of 2)
Adverse outcome pathway 482, AOP-Wiki. Short name: Deposition of energy leading to bone loss
OECD status: WPHA/WNT Endorsed

Abstract:
The present AOP describes Key Events (KEs) from deposition of energy, the molecular initiating event (MIE), to bone loss, the adverse outcome (AO) and is part of a broader network to three other AOs relevant to radiation exposures: impaired learning and memory, cataracts, and vascular remodeling. The AOP begins with the deposition of energy (KE#1686) that can lead directly to oxidative stress (KE#1392), defined as an imbalance of oxidants and antioxidants. Oxidation of key functional amino acids can alter signaling proteins, resulting in downstream effects in bone-regulating signaling pathways (KE#2245), specifically the Wnt/β-catenin pathway and the receptor activator of nuclear factor kappa B ligand (RANK-L) pathway. Concurrently, oxidative damage to vital cellular components, such as the nucleus, mitochondria or cell membrane, can induce oxidative stress-driven cell death (KE#1825), such as apoptosis, autophagy, and necrosis. Cell death can reduce osteocyte and osteoblast cell numbers or initiate the secretion of osteoclast-stimulatory molecules that can alter bone cell homeostasis (KE#2089). Impaired activity and differentiation of osteoblasts decreases bone formation, while increased activity and differentiation of osteoclasts increases bone destruction.
Subsequent bone remodeling (KE#2090) is then altered, defined by bone resorption being increased above bone formation. Bone density and quality can then be changed, leading to bone loss (KE#2091), the AO. The overall evidence for this AOP is moderate based on the literature to support the pathway. Although biological plausibility is well established and the evidence supporting the essentiality of most KEs is high or moderate, the quantitative understanding of the AOP is weak. Modulating factors for this relationship include age and genotype. Overall, the AOP identifies data gaps that can inform new experiments to improve quantitative understanding and could serve as a basis for developing strategies mitigating the risks of long duration spaceflight and radiotherapy treatments.

Events in order:
1. Molecular initiating event: Deposition of Energy [molecular level]
2. Key event: Increase, Oxidative Stress [molecular level]
3. Key event: Altered Cell Differentiation Signaling [molecular level]
4. Key event: Increase, Cell death [cellular level]
5. Key event: Altered Bone Cell Homeostasis [cellular level]
6. Key event: Increase, Bone Remodeling [tissue level]
7. Adverse outcome: Occurrence, Bone Loss [organ level]

Causal links:
- Deposition of Energy -> Increase, Oxidative Stress (adjacent, evidence high, quantitative understanding moderate)
- Increase, Oxidative Stress -> Increase, Cell death (adjacent, evidence moderate, quantitative understanding low)
- Increase, Oxidative Stress -> Altered Cell Differentiation Signaling (adjacent, evidence high, quantitative understanding low)
- Increase, Cell death -> Altered Bone Cell Homeostasis (adjacent, evidence high, quantitative understanding low)
- Altered Cell Differentiation Signaling -> Altered Bone Cell Homeostasis (adjacent, evidence high, quantitative understanding moderate)
- Altered Bone Cell Homeostasis -> Increase, Bone Remodeling (adjacent, evidence moderate, quantitative understanding low)
- Increase, Bone Remodeling -> Occurrence, Bone Loss (adjacent, evidence moderate, quantitative understanding low)
- Deposition of Energy -> Altered Bone Cell Homeostasis (non-adjacent, evidence high, quantitative understanding low)
- Deposition of Energy -> Increase, Bone Remodeling (non-adjacent, evidence high, quantitative understanding low)
- Deposition of Energy -> Occurrence, Bone Loss (non-adjacent, evidence high, quantitative understanding moderate)
- Increase, Oxidative Stress -> Altered Bone Cell Homeostasis (non-adjacent, evidence moderate, quantitative understanding low)

Prototypical stressors: Ionizing Radiation

Taxa (evidence): human (high), mouse (high), rat (high), rhesus monkeys (low)
Life stages: All life stages (high)
Sex: Male (high), Female (high)

Background:
Bone loss, as observed in a variety of conditions such as osteopenia and osteoporosis, is a skeletal disorder characterized by decreased bone density and quality resulting in porous, fracture-prone bones (Rachner, Khosla, and Hofbauer, 2011). In the United States, it has been estimated that 2 million fractures per year are due to osteoporosis, costing $57 billion per year from direct medical costs combined with productivity losses and informal caregiving (Lewiecki et al., 2019). Bone loss is more common in white women, and older people (Sozen, Ozisik, and Basaran, 2017). Risk factors for fractures include low body mass index, previous fractures, glucocorticoid treatment, and other conditions like rheumatoid arthritis and type 1 diabetes mellitus (Sozen, Ozisik, and Basaran, 2017).
Growing evidence suggests that acute and chronic radiation exposure can contribute to the loss of bone mass, bone strength and changed bone quality (Donaubauer et al., 2020; Willey et al., 2011; Willey et al., 2013; Wissing, 2015; Wright, 2018). Clinical studies have shown that skeletal sites receiving high doses of ionizing radiation (25 Gy or higher) have increased fracture risk (Baxter et al., 2005; Oeffinger et al., 2006; Willey et al., 2011). For example, radiotherapy for pelvic malignancies causes an increased risk of hip fractures (Baxter et al., 2005; Williams and Davies, 2006). Similarly, radiotherapy for breast cancer or rectal carcinoma has been shown to increase the risk of fracture to the ribs or pelvis/femoral neck, respectively (Holm et al., 1996; Overgaard, 1988). Low to moderate doses of radiation as received during long-term spaceflight contribute to bone loss (Stavnichuk et al., 2020; Willey et al., 2011), but is the focus of fewer studies. Radiation-induced bone loss has also been investigated through modeling-based approaches utilizing in vivo data to comprehend the underlying mechanisms of bone turnover (Ayati et al., 2010; Boaretti et al., 2023; Gerhard et al., 2009). Therefore, identifying essential early endpoints relevant to radiation-induced bone loss through the development of AOPs can inform mitigation strategies to reduce the risks from radiation exposures.

Development strategy:
The MIE, "deposition of energy," can originate from any form of ionizing and non-ionizing radiation and defines the first measurable interaction that physically initiates or promotes the AOP in an organism. KEs were selected based on the mechanistic understanding of bone loss identified from recent relevant review articles and through expert consultation. Not all biological perturbations from deposited energy to bone loss are represented in the AOP; only routinely and readily measured KEs with abundant empirical evidence were included. References to support the AOP were retrieved and screened using the protocol detailed by Kozbenko et al. (2022). Briefly, a structured literature search was undertaken to initiate the data collection process, followed by screening, prioritization of selected references and then manual data extraction. In addition to comprehensive searches that collected references for the MIE and AO, focused searches were also undertaken for each of the KERs in the pathway using keyword combinations associated with the KEs involved. KERs that lacked evidence were supplemented by non-adjacent KERs originating from the MIE, as there was abundant evidence to support MIE to each of the KEs. The results of the literature searches were first analyzed in two stages to determine their inclusion in the pathway. First, a Population, Exposure, Outcome, and Endpoint (PEOE) statement formed the basis of the inclusion and exclusion criteria for studies at all stages of screening. The articles that were included were then passed onto the next stage of screening. The second stage of screening required articles to specify a population (e.g., humans, mice, rats), exposure (i.e., stressor such as radiation or microgravity), and endpoint (KE) or outcome (AO) of interest to the AOP.
Consideration was given to all studies at all levels of biological organization, regardless of the species, life stage, or sex. The abstracts of non-English studies were included if the data were explicit in the abstract. Theses/dissertations, presentations, posters, and conference abstracts were all eliminated, along with studies that solely contained abstracts and no full texts. Studies that lacked sufficient details regarding the stressor type, dose range, tissue, timepoints, model, and experimental protocols were also excluded. The modified Bradford Hill Criteria (informed by biological plausibility, time concordance, dose concordance, incidence concordance, and essentiality of KEs) were used to determine each study’s eligibility to support the AOP. To manage the large volume of studies, a pre-filtering step was included using the SWIFT-Review program. Software-generated tags to specific field entities as outlined in Kozbenko et al. (2022), aided in prioritizing relevant references. Studies that passed through SWIFT were collected and uploaded into DistillerSR, where a three-stage screening protocol was used to further refine the body of evidence. Screeners in Distiller examined studies at the level of Title and Abstract (Level 1), Full-Text (Level 2), and Data Extraction (Level 3) screening stages; here, screeners incorporated references in accordance with the PEOE statement and additionally extracted important information supporting modified Bradford Hill criteria, taxonomic, and life stage applicability. Data extraction of relevant studies was managed in Microsoft Excel 2010. All KE and KER descriptions were reviewed by consultants.

Evidence for chemical initiation (Deposition of Energy):
It is well documented that ionizing radiation( (eg. X-rays, gamma, photons, alpha, beta, neutrons, heavy ions) leads to energy deposition on the atoms and molecules of the substrate. Many studies, have demonstrated that the type of radiation and distance from source has an impact on the pattern of energy deposition (Alloni, et al. 2014). High linear energy transfer (LET) radiation has been associated with higher-energy deposits (Liamsuwan et al., 2014) that are more densely-packed and cause more complex effects within the particle track (Hada and Georgakilas, 2008; Okayasu, 2012ab; Lorat et al., 2015; Nikitaki et al., 2016) in comparison to low LET radiation. Parameters such as mean lineal energy, dose mean lineal energy, frequency mean specific energy and dose mean specific energy can impact track structure of the traversed energy into a medium (Friedland et al., 2017). The detection of energy deposition by ionizing radiation can be demonstrated with the use of fluorescent nuclear track detectors (FNTDs). FNTDs used in conjunction with fluorescent microscopy, are able to visualize radiation tracks produced by ionizing radiation (Niklas et al., 2013; Kodaira et al., 2015; Sawakuchi and Akselrod, 2016). In addition, these FNTD chips can quantify the LET of primary and secondary radiation tracks up to 0.47 keV/um (Sawakuchi and Akselrod, 2016). This co-visualization of the radiation tracks and the cell markers enable the mapping of the radiation trajectory to specific cellular compartments, and the identification of accrued damage (Niklas et al., 2013; Kodaira et al., 2015). There are no known chemical initiators or prototypes that can mimic the MIE.

Overall assessment:
This AOP collates peer-reviewed published data in the space field and studies from other radiation exposure scenarios that are not encountered during space travel to strengthen the weight of evidence. The search prioritized chronic low- to moderate-dose radiation emitted from high linear energy transfer (LET) particles, which is most applicable to long-term spaceflight. High doses from low-LET acute radiation studies were included as well; thus, AOP is also relevant to bone loss from radiotherapy. Other stressors that are space-relevant but not radiation-related like microgravity are also used to strengthen the AOP. However, not all KERs are equally supported by the multitude of stressors encountered during space travel, as some KERs have different responses dependent on the stressor. A few studies show additive effects when combining radiation and microgravity stressors in animal models, demonstrating that these stressors may encourage bone loss through separate pathways (Willey et al., 2021). However, particularly in studies using chronic or fractionated exposures, radiation did not exacerbate the effects of microgravity (Kondo et al., 2010; Willey et al., 2021). This could be because the identical components of each mechanism are saturated by the individual stressor (Kondo et al., 2010).
Biological Plausibility
Overall, each KER in the AOP is well understood mechanistically and biological plausibility is high. Mechanisms such as altered bone cell homeostasis and bone remodeling are well accepted biological events contributing to bone loss (details provided in tables). The deposition of energy (MIE) causes the ionization of water molecules within cells, producing free radicals that combine to more stable reactive oxygen species (ROS) (Eaton, 1994; Padgaonkar et al., 2015; Rehman et al., 2016; Varma et al., 2011). Additionally, deposited energy can directly upregulate enzymes involved in reactive oxygen and nitrogen species (RONS) production (de Jager, Cockrell and Du Plessis, 2017). This, along with positive feedback loops that further generate RONS, contributes to oxidative stress as RONS overwhelm the cells’ antioxidant defence systems and subsequently damage macromolecules and organelles (Balasubramanian, 2000; Ganea and Harding, 2006; Karimi et al., 2017; Zigman et al., 2000).
It is well established that oxidative damage can cause both cell death and altered signaling. Oxidation of key amino acids in proteins from major signaling pathways will cause conformational and functional changes to these signaling molecules, inducing changes in the activity of the entire pathway (Ping et al., 2020; Schmidt-Ullrich et al., 2000; Valerie et al., 2007). Oxidative stress can indirectly affect signaling through oxidative DNA damage, which influences the expression and activity of signaling molecules, such as the molecules involved in the MAPK pathway (Nagane et al., 2021; Ping et al., 2020; Schmidt-Ullrich et al., 2000; Valerie et al., 2007). Additionally, extensive damage to DNA, mitochondria, or the cell membrane can induce cell death (Jilka, Noble and Weinstein, 2013).
In bones, the combined influence of altered cell differentiation signaling and increased cell death will alter bone cell homeostasis, characterized by an increase in osteoclasts (bone resorbing cells) and a decrease in osteoblasts (bone forming cells). Mature bone tissue is relatively radioresistant compared to the highly radiosensitive bone marrow, which is a critical source of stem and progenitor cells essential for skeletal health (ICRP, 2007). Large bolus doses of radiation can cause acute cell death or marrow depletion, while smaller doses allow for recovery through stem cell proliferation, though late effects may still occur (Turner et al., 2013; Cao et al., 2011; Green et al., 2012; Kim et al., 2014; Tatara and Monzen, 2023; Suva et al., 1993; Otsuka et al., 2008; Greenberger and Epperly, 2009; Chatterjee et al., 2012; Rastogi et al., 2012). Trabecular bone shows more immediate and pronounced effects post-irradiation, as evidenced in rodent studies (Kondo et al., 2010), whereas cortical bone effects are subtler and dose-dependent (Lloyd et al., 2008; Wernle et al., 2010; Oest et al., 2015; Sugimoto et al., 1991). Additionally, radiation exposure leads to the rapid infiltration of adipocytes into the bone marrow, significantly decreasing trabecular and total bone volume (Costa and Reagan, 2019).
Upregulated signaling from the RANK-L pathway will increase osteoclastogenesis, while impaired Wnt/β-catenin signaling will decrease osteoblastogenesis (Arfat et al., 2014; Bellido, 2014; Boyce and Xing, 2007; Chatziravdeli, Katsaras and Lambrou, 2019; Chen, Deng and Li, 2012; Donaubauer et al., 2020; Maeda et al., 2019; Manolagas and Almeida, 2007; Smith, 2020a; Smith, 2020b; Willey et al., 2011). Osteoblast death will reduce osteoblast numbers, while osteocyte death will free osteoclast-stimulating molecules (Jilka, Noble, and Weinstein, 2013; Komori, 2013; Li et al., 2015; O’Brien, Nakashima, and Takayanagi, 2013; Plotkin, 2014; Wang et al., 2020; Xiong and O’Brien, 2012). As bone cells are dysregulated, subsequent bone remodeling results in a greater rate of resorption than formation of bone (Bikle and Halloran, 1999; Donaubauer et al., 2020; Morey-Holton et al., 1991; Smith, 2020b; Tian et al., 2017). Consequently, bones exhibit reduced volume, density, mineralization, and strength as bone loss occurs (Bikle and Halloran, 1999; Donaubauer et al., 2020; Morey-Holton and Arnaud, 1991; Tian et al., 2017). A complete understanding of the relationship across taxonomy and sex is lacking at the time of AOP development; this is an area that requires further research.
Temporal, Dose, and Incidence Concordance
Evidence for time, dose, and incidence concordance in this AOP is moderate, as evidence to support the modified Bradford Hill criteria is often limited due to space travel conditions, where there are restrictions on the number of animals, doses and timepoints represented. For this reason, data from other exposure scenarios are used to help strengthen the adjacent relationships, in keeping with the principles of AOP development. In contrast, there was a larger evidence base for the non-adjacent relationships that were directly linked to the MIE, as there is much radiobiological research to support MIE’s causal association to each of the KEs in the AOP.
In general, many studies demonstrated that the upstream KEs occurred earlier than the downstream KEs in time course experiments. The temporal responses of energy deposition to bone loss have not been comprehensively examined across all KEs in a single study, with most data focusing on the interval from radiation exposure to bone loss. It is well accepted that deposition of energy occurs immediately following irradiation, and downstream changes will always occur later in a time course. The subsequent radical formation occurs within microseconds (Azzam, Jay-Gerin, and Pain, 2012), and studies have observed the resulting oxidative stress as early as 2 minutes post-irradiation (Wortel et al., 2019). Altered cell differentiation signaling is a molecular-level KE like oxidative stress, and both KEs occur with a similar time course, making the assessment of time concordance difficult between these KEs. However, oxidative stress can still be observed slightly earlier than altered cell differentiation signaling (Wortel et al., 2019). The ensuing cell death due to oxidative stress often occurs within days post-irradiation, while altered bone cell homeostasis owing to both altered cell differentiation signaling and cell death is subsequently observed about a week after irradiation (Liu et al., 2018). Then, from multiple weeks to a month post-irradiation, bone remodeling is observed to favor resorption over formation (Alwood et al., 2010; Chandra et al., 2017; Chandra et al., 2014; Zhai et al., 2019). The resulting bone loss presents after this, with the greatest bone loss and risk of fractures observed months to years following irradiation (Holm et al., 1996; Nishiyama et al., 1992; Oest et al., 2018; Zou et al., 2016). However, in animal models studies consistently show that irradiation leads to an early increase in osteoclast number and activity, marked by elevated serum TRAP5b levels within 24 hours and significant bone loss within a week, although this response can vary based on the type and administration of radiotherapy (Zhai et al. 2019; Willey et al. 2011; Oest et al. 2015).
Radiation at any dose and dose rate will deposit energy. Extensive evidence shows that upstream KEs can be observed at the same doses or lower doses as downstream KEs. For example, Kondo et al. (2009) and Kondo et al. (2010) showed that ROS levels and osteoclastogenesis were increased by both 1 and 2 Gy of gamma radiation, while bone loss and remodeling endpoints occurred at 2 Gy but not 1 Gy. In another study, X-ray irradiation at both 2 and 24 Gy led to increased osteoclast activity, while only 24 Gy led to consistent decreases in areal bone mineral density (aBMD) and mineral apposition rate (MAR) (Zhai et al., 2019). Dose concordance is not consistently observed across studies, but this may be due to different models, timepoints, and radiation types used.
A few studies support incidence concordance. Although many studies demonstrate equal changes between the two KEs, less than half of the studies across KERs show that the upstream KE produces a greater change than the downstream KE following a stressor. One KER showing strong incidence concordance is altered signaling leading to altered bone cell homeostasis. For example, Sambandam et al. (2016) showed that tumor necrosis factor receptor-associated factor 6 (TRAF6) and tumor necrosis factor-related apoptosis inducing ligand (TRAIL) signaling molecules were increased 6 and 14.5-fold, respectively, while tartrate-resistant acid phosphatase (TRAP) staining (indicative of bone cell homeostasis) was just increased 1.7-fold by microgravity.
Uncertainties and Inconsistencies
There are some notable knowledge gaps in the understanding of the biological mechanism involved in the deposition of energy leading to bone loss. In the space environment, both microgravity and radiation stressors are present. However, the differences in the underlying molecular changes following each stressor are currently uncertain (Willey et al., 2021). More research should be focused on understanding differential effects of microgravity and radiation on bone loss. Furthermore, studies using multi-ion radiation and chronic radiation exposure in addition to microgravity could better represent the space environment (Willey et al., 2021).
Some studies also show conflicting results. For example, a few studies demonstrate bone cell differentiation and activity at doses of ionizing radiation at 2 Gy or below (Li et al., 2020b), while others show no effects (Kook et al., 2015; He et al., 2019). Differences may be due to experimental designs related to timepoints, histology measurements, models, radiation quality, doses, and dose rates. This often complicates the ability to evaluate the strength of the evidence due to inconsistent results. Studies were also limited in the range of doses or timepoints used, which challenged the identification of dose and time concordance data. Often studies measured KEs at a single dose or timepoint. Furthermore, no single study evaluated all KEs in the AOP, which would have provided ideal evidence to determine the weight of evidence supporting this AOP.
Other aspects for consideration are interspecies differences. During the first few months of spaceflight, bone resorption increases greatly in humans (Stavnichuk et al., 2020). In rats, however, resorption does not change during spaceflight (Fu et al., 2021). Mouse models are more representative of the altered bone cell homeostasis KE than rat models, as they show consistent increases in resorption during spaceflight (Vico and Hargens, 2018). In addition, there are differences in measurements used to assess the resorption of bone in humans and experimental animals (Fu et al., 2021).
Human spaceflight studies indicate either no change in bone formation or an increase in bone formation (Stavnichuk et al., 2020; Smith et al. 2015, Smith, 2014).
Most animal literature demonstrates decreased formation occurred in growing animals; mature animals models suggest no change in bone formation. (Smith et al. 2002. Findings related to bone formation may differ based on life stage.
Lastly, the bone remodeling KE includes endpoints to measure changes in the bone formation rate but has fewer endpoints to measure bone resorption. Resorption endpoints are often cell-level and are included in the altered bone cell homeostasis KE. Changes to resorption in the bone remodeling KE are determined indirectly through changes to bone formation and bone volume. Consequently, it is difficult to quantify bone resorption in the bone remodeling KE, even though it is an important contributor to bone loss. Further studies could be undertaken to examine bone resorption rate in the context of downstream KEs in the AOP by using time-lapsed micro computed-tomography (CT) imaging or advanced CT imaging in measurements.

Domain of applicability:
This AOP is relevant to vertebrates, such as humans, mice, and rats. The taxonomic evidence supporting the AOP is derived from studies in human (Homo sapiens) and human-derived cell lines, mouse (Mus musculus), rat (Rattus orvegicus), and rhesus monkey (Macaca mulatta) (Chandra et al., 2014; Nishiyama et al., 1992; Willey et al., 2011; Zerath et al., 2002). Across all species, most available data was from adult and adolescent models with less available data from preadolescent models.
The AOP is applicable to both sexes, with most studies using either male or female animal models but not both. In humans, spaceflight-induced bone loss has also been observed in both sexes (Smith et al., 2014).
The AOP is applicable to all life stages, with extensive studies in adult humans and animals and fewer studies in adolescent and preadolescent animals. However, bone loss can be more prevalent in the aging population (>~50 years) (Riggs, Khosla, and Melton, 1998; Pacheco and Stock, 2013).

Essentiality of the key events:
Modulation of upstream KEs often influences the occurrence or extent of downstream KEs, making the evidence of essentiality moderate for the KEs in the AOP. Below are a few examples showing how downstream KEs are affected by upstream modulation.
Essentiality of the Deposition of Energy (MIE#1686)
-
The effect of radiation shielding on altered bone cell homeostasis (KE#2089)
-
Increased osteoclast numbers were not observed in shielded contralateral bones following irradiation (Wright et al., 2015). However, a few studies show equal changes to osteoblast and osteoclast number in vivo in irradiated and contralateral limbs, possibly due to the abscopal effects of radiation (Zhang et al., 2019; Zou et al., 2016).
-
The effect of radiation shielding on disrupted bone remodeling (KE#2090)
-
Shielded limbs show a higher bone formation rate than directly irradiated limbs (Wright et al., 2015; Zhai et al., 2019).
-
The effect of radiation shielding on occurrence of bone loss (AO#2091)
-
Multiple studies measuring bone loss in shielded limbs contralateral to the irradiation show a greater loss of bone in the irradiated limb (Baxter et al., 2005; Oest et al., 2018; Wright et al., 2015). Although a few studies find equal changes in irradiated and contralateral limbs, this may be due to the abscopal effects of radiation (Zhang et al., 2019; Zou et al., 2016).
Essentiality of Oxidative Stress (KE#1392)
-
The effect of antioxidants on altered cell differentiation signaling (KE#2245)
-
Antioxidants including N-acetyl cysteine, curcumin, melatonin, polyphenol S3, and hydrogen water restore signaling in the Wnt/β-catenin pathway and inhibit signaling in the RANK/RANK-L pathway (Diao et al., 2018; Kook et al., 2015; Sun et al., 2013; Xin et al., 2015; Yoo, Han & Kim, 2016).
-
The effect of antioxidants on increased cell death (KE#1825).
-
Antioxidants including α-2-macroglobulin (α2M), semaphorin 3A (sema3a), amifostine (AMI), and melatonin reduce apoptosis levels induced by radiation or microgravity (Huang et al., 2019; Huang et al., 2018; Liu et al., 2018; Li et al., 2018a; Yoo, Han and Kim, 2016).
-
The effect of antioxidants on altered bone cell homeostasis (KE#2089)
-
Antioxidants including N-acetyl cysteine, α2M, AMI, curcumin, cerium (IV) oxide, and hydrogen water restore osteoblastogenesis and reduce osteoclastogenesis following radiation or microgravity (Diao et al., 2018; Huang et al., 2019; Huang et al., 2018; Kook et al., 2015; Liu et al., 2018; Sun et al., 2013; Wang et al., 2016; Xin et al., 2015; Zhang et al., 2020).
Essentiality of Altered Cell Differentiation Signaling (KE#2245)
-
The effect of modulated signaling on altered bone cell homeostasis (KE#2089)
-
Modulation of osteoclastogenesis-related signaling – Inhibitors of the RANK/RANK-L pathway or other osteoclast-stimulating molecules reduce osteoclast activity after it is increased by exposure to gamma rays, X-rays, and microgravity (He et al., 2019; Li et al., 2018b; Rucci et al., 2007; Sambandam et al., 2016; Zhang et al., 2019; Zhou et al., 2008).
-
Modulation of osteoblastogenesis-related signaling – Activation of pathways leading to runt-related transcription factor 2 (Runx2) activation or the Wnt/β-catenin pathway restored osteoblast activity after it is decreased by exposure to X-rays and microgravity (Chandra et al., 2017; Chen et al., 2020; Li et al., 2020b; Li et al., 2018b; Liu et al., 2018). In contrast, direct inhibition of the Wnt/β-catenin pathway impairs osteoblast activity (Chen et al., 2020).
Essentiality of Increase, Cell Death (KE#1825)
-
The effect of modulating cell death on altered bone cell homeostasis (KE#2089)
-
Osteoblast cell death decreases the number of osteoblasts, while osteocyte cell death can stimulate osteoclastogenesis. Inhibition of cell death by using drugs that promote cell survival or by inhibiting autophagy restores osteoblast numbers and activity as well as reducing osteoclast numbers and activity (Chandra et al., 2014; Huang et al., 2019; Li et al., 2020b; Liu et al., 2018; Wang et al., 2020; Wu et al., 2020; Yang et al., 2020).
Essentiality of Altered Bone Cell Homeostasis (KE#2089)
-
No study directly modulating the changes to osteoblasts and osteoclasts and observing the results on downstream KEs was identified in the literature search.
Essentiality of Disrupted, Bone Remodeling (KE#2090)
-
The effect of modulated bone remodeling on bone loss (AO#2091)
-
Bone remodeling blocked by knockout of osteopontin, a mediator of bone remodeling, restores the bone volume after microgravity (Ishijima et al., 2001). Similarly, inhibition of Calponin h1, an inhibitor of bone formation, increases BMD following microgravity (Yotsumoto, Takeoka, and Yokoyama, 2010).

Weight of evidence:
1. Support for Biological Plausibility of KERs | Defining Question | High (Strong) | Moderate | Low (Weak)
Is there a mechanistic relationship between KEupstream and KEdownstream consistent with established biological knowledge? | Extensive understanding of the KER based on extensive previous documentation and broad acceptance; Established mechanistic basis | KER is plausible based on analogy to accepted biological relationships, but scientific understanding is not completely established | There is empirical support for statistical association between KEs, but the structural or functional relationship between them is not understood
MIE#1686 → KE#1392: Deposition of Energy leads to Oxidative Stress | High There is strong evidence of the biological plausibility of deposition of energy leading to oxidative stress. It is well understood that when deposited energy reaches a cell it reacts with water and organic materials to produce free radicals such as ROS. If the ROS cannot be eliminated quickly and efficiently enough by the cell’s defence system, oxidative stress may ensue.
KE#1392 → KE#1825: Oxidative stress leads to Increase, cell death | High It is well known that oxidative stress can lead to cell death. ROS lead to the release of pro-apoptotic factors, and enough ROS accumulation can lead to necrosis. Lipid and protein oxidation of key structures within the cell will also lead to cell death.
KE#1392 → KE#2245: Oxidative stress leads to Altered Cell Differentiation Signaling | High There is much evidence demonstrating the biological plausibility of the link between oxidative stress and altered cell differentiation signaling. The direct and indirect mechanisms of oxidative stress leading to altered signaling are well known. Directly, oxidative stress conditions can lead to oxidation of amino acid residues. This can cause conformational changes, protein modifications, protein degradation, and impaired activity, leading to changes in the activity and level of signaling proteins. Indirectly, oxidative stress can damage DNA causing changes in the expression of signaling proteins as well as the activation of DNA damage response signaling.
Non-adjacent KE#1392 → KE#2089: Oxidative stress leads to → Altered Bone Cell Homeostasis | High It is well understood that an increase in cellular oxidative stress indirectly leads to altered bone cell homeostasis. An increase in oxidative stress and the resulting decrease in osteoblast activity and increase in osteoclast activity have been discussed and well documented, in several reviews.
KE#1825 → KE#2089: Increase, Cell Death leads to Altered Bone Cell Homeostasis | High It is well understood that the induction of different forms of cell death of osteoblasts, osteoclasts, and osteocytes leads to an increase in bone resorption and decrease in bone deposition. Osteocyte apoptosis results in rupture of the plasma membrane as phagocytes are unable to engulf these cells, allowing for the release of osteoclast-stimulatory molecules. Apoptotic osteocytes also signal to viable osteocytes in the vicinity to express osteoclast-stimulatory signals. Osteoblast death reduces the overall pool of active osteoblasts. Autophagy can also lead to cell death, and a few studies associate it with cell death in bone cells.
KE#2245 → KE#2089: Altered Cell Differentiation Signaling leads to Altered Bone Cell Homeostasis | High It is very well understood that changes in osteoblast and osteoclast signaling pathways lead to decreased bone deposition and increased bone resorption. A few highly characterized pathways that are important for osteoblast and osteoclast differentiation are the Wnt/β-catenin pathway and the RANK/RANK-L pathway, respectively. Alterations in signaling from these pathways will alter bone cell numbers and activity.
KE#2089 → KE#2090: Altered Bone Cell Homeostasis leads to Disrupted, Bone Remodeling | High Review papers strongly support the structural and functional relationship between altered bone cell homeostasis and bone remodeling. Decreased activity and differentiation of osteoblasts and increased activity and differentiation of osteoclasts lead to increased overall destruction of bone. Bone remodeling is therefore imbalanced to favor bone resorption over formation.
KE#2090 → AO#2091: Disrupted, Bone Remodeling leads to Occurrence, Bone Loss | High The structural and functional relationship between bone remodeling and bone loss is well supported by review articles. Current literature on the subject establishes bone loss due to a decrease in bone formation and an increase in bone resorption by bone remodeling cells.
Non-adjacent MIE#1686 → KE#2089: Deposition of Energy leads to Altered Bone Cell Homeostasis | High The structural and functional relationships connecting energy deposition to the loss of homeostasis among bone cells is well supported by several reviews on the subject related to space travel and clinical treatment. More specifically, reviews on ionizing radiation exposure have defined the biological mechanisms by which these stressors can indirectly induce the loss of homeostasis among bone cells.
Non-adjacent MIE#1686 → KE#2090: Deposition of Energy leads to Disrupted, Bone Remodeling | High The biological plausibility for the indirect relationship between deposition of energy and imbalanced remodeling is strong. Reviews describe the impact of radiation on bone formation and resorption as well as the mechanisms involved.
Non-adjacent MIE#1686 → AO#2091: Deposition of Energy leads to Bone Loss | High There is a high level of structural and functional evidence for the indirect relationship between deposition of energy and bone loss.
2. Support for Essentiality of KEs | Defining Question | High (Strong) | Moderate | Low (Weak)
Are downstream KEs and/or the AO prevented if an upstream KE is blocked? | Direct evidence from specifically designed experimental studies illustrating essentiality for at least one of the important KEs | Indirect evidence that sufficient modification of an expected modulating factor attenuates or augments a KE | No or contradictory experimental evidence of the essentiality of any of the KEs
MIE#1686: Deposition of energy | Moderate Numerous studies show that physical shielding or attenuating the amount of deposited energy can modulate the downstream KEs. However, some studies still show significant bone loss in shielded limbs, possibly due to the abscopal effects of radiation.
KE#1392: Oxidative Stress | High Essentiality of oxidative stress is well-supported within literature. Many studies have shown that adding or withholding antioxidants such as catalase and glutathione peroxidase will decrease and increase the level of oxidative stress, respectively. Studies using antioxidants to attenuate oxidative stress show restored signaling and bone cell homeostasis, as well as reduced apoptosis.
KE#2245: Altered Cell Differentiation Signaling | High Studies strongly support the essentiality of altered cell differentiation signaling on downstream effects. Studies have used inhibitors or activators of various signaling pathways and observed attenuation of downstream KEs, particularly altered bone cell homeostasis.
KE#1825: Increase, Cell Death | High Essentiality of increased cell death is well supported within literature through evidence that inhibiting cell death attenuates downstream KEs. Multiple studies inhibit osteoblast and osteocyte cell death by preventing apoptosis or autophagy and find restored osteocyte numbers as well as restored osteoblast numbers and activity.
KE#2089: Altered Bone Cell Homeostasis | Low There were no studies found on the essentiality of this event; i.e., there were no studies that inhibited the alteration of bone cell homeostasis and measured the downstream KE.
KE#2090: Disrupted, Bone Remodeling | Moderate Essentiality of bone remodeling is moderately supported within literature. A small number of studies that inhibit bone resorption or induce bone formation show a reduction in bone loss.
3. Empirical support for KERs | Defining Question | High (Strong) | Moderate | Low (Weak)
Does KEupstream occur at lower doses and earlier timepoints than KEdownstream; is the incidence or frequency of KEupstream greater than that for KEdownstream for the same dose of tested stressor? | There is a dependent change in both events following exposure to a wide range of specific stressors (extensive evidence for temporal, dose-response and incidence concordance) and no or few data gaps or conflicting data. | There is demonstrated dependent change in both events following exposure to a small number of specific stressors and some evidence inconsistent with the expected pattern that can be explained by factors such as experimental design, technical considerations, differences among laboratories, etc. | There are limited or no studies reporting dependent change in both events following exposure to a specific stressor (i.e., endpoints never measured in the same study or not at all), and/or lacking evidence of temporal or dose-response concordance, or identification of significant inconsistencies in empirical support across taxa and species that don’t align with the expected pattern for the hypothesized AOP.
MIE#1686 → KE#1392: Deposition of Energy leads to Oxidative Stress | High There is a large body of evidence that supports an understanding of the time and dose relationship from deposition of energy leading to oxidative stress. The evidence collected to support this relationship was gathered from various studies using in vitro and in vivo rat, mice, rabbit, squirrel, bovine and human models. Various stressors were applied, including ultraviolet (UV) light (UV-B and UV-A) and ionizing radiation (gamma rays, X-rays, protons, photons, neutrons, and heavy ions). Studies that examined the effects of range of ionizing radiation doses (0-10 Gy) discovered that oxidative stress increases in a dose-dependent matter.
KE#1392 → KE#1825: Oxidative Stress leads to Increase, Cell Death | Moderate There is moderate empirical evidence to support the relationship between oxidative stress and increased cell death. Many studies demonstrate incidence concordance, dose concordance, and time concordance. However, there are limited data pertaining to low doses of the radiation stressors (X-rays, gamma rays, 12C ions) used to investigate the relationship.
KE#1392 → KE#2245: Oxidative Stress leads to Altered Cell Differentiation Signaling | High There is strong empirical evidence for this relationship. A number of studies demonstrated incidence concordance. Most studies that examined the effects of a range of stressor doses showed dose concordance, and most studies that analyzed oxidative stress and signaling pathways over multiple timepoints supported temporal concordance. This evidence was collected from studies using a variety of stressors, including ionizing radiation in doses as low as 0.125 Gy, in in vitro cell and in vivo mouse, rat, and pig models.
Non-adjacent KE#1392 → KE#2089: Oxidative Stress leads to Altered Bone Cell Homeostasis | Moderate There is a moderate body of evidence showing concordance between oxidative stress and altered bone cell homeostasis. A few studies demonstrated incidence concordance, most studies that examined the effects of a range of doses demonstrated dose concordance, and most studies that examined oxidative stress and bone cell dysfunction over multiple timepoints provided evidence in support of temporal concordance. However, the evidence for dose concordance is weak as only a single study measured the KEs at multiple doses. Ionizing radiation (X-rays and gamma rays) in doses as low as 1 Gy and microgravity were the stressors used in studies. The models used included in vitro cells and in vivo rats and mice.
KE#1825 → KE#2089: Increase, Cell Death leads to Altered Bone Cell Homeostasis | High There is a large body of evidence indicating concordance between increased cell death to altered bone cell homeostasis. Most studies demonstrated time, dose, and incidence concordance. Ionizing radiation (X-rays and gamma rays) in doses as low as 0.5 Gy and microgravity were the stressors used in studies. The models used included in vitro cells and in vivo rats and mice.
KE#2245 → KE#2089: Altered Cell Differentiation Signaling leads to Altered Bone Cell Homeostasis | High There is strong evidence showing concordance to support the KER. Evidence in most of the studies collected supported time, dose, and incidence concordance. Ionizing radiation (X-rays and gamma rays) at doses as low as 0.5 Gy and microgravity were the stressors used in studies. The models used included in vitro cells and in vivo rats and mice.
KE#2089 → KE#2090: Altered Bone Cell Homeostasis leads to Disrupted, Bone Remodeling | Moderate Dose and time concordance between altered bone cell homeostasis and bone remodeling are currently supported by moderate evidence. A number of studies demonstrate incidence concordance and most studies that analyzed altered bone cell homeostasis and bone remodeling over multiple timepoints demonstrated time concordance. However, some studies showed changes to one or more endpoints that were inconsistent with the change expected following the stressors. Also, there were no studies that could be used to evaluate the dose concordance of the KEs at multiple doses. The relationship was demonstrated using X-rays at doses as low as 2 Gy and microgravity in in vitro cell and in vivo rat and mouse models.
KE#2090 → AO#2091: Disrupted, Bone Remodeling leads to Occurrence, Bone Loss | Moderate There is moderate evidence for concordance between bone remodeling and bone loss. Most studies demonstrate time and incidence concordance. However, no studies measured both KEs at multiple doses of the stressor. The relationship was demonstrated using X-rays at doses as low as 2 Gy and microgravity in in vitro cell and in vivo rat, mouse, and monkey models.